# Phenylalanine and tyrosine metabolism
KEGG network variation map nt06016, Homo sapiens
Category: Pathway view; Amino acid metabolism

## Members
- Tyrosine biosynthesis (N00700): Phe+BH4 -- PAH -> Tyr+BH4OH
- Tetrahydrobiopterin biosynthesis, GTP to BH4 (N00702): GTP -- GCH1 >> PTS >> SPR -> BH4
- Tetrahydrobiopterin biosynthesis, BH4OH to BH4 (N00705): BH4OH -- PCBD1/2 >> QDPR -> BH4
- Tyrosine degradation (N00708): Tyr -- TAT >> HPD >> HGD >> GSTZ1 >> FAH -> Fumarate+Acetoacetate

## Diseases
- Phenylketonuria (H00167)
- Tyrosinemia (H00165)
- Alkaptonuria (H00163)

## Cross-references
- PATH: hsa00790 hsa00400 hsa00350
